ModelSEED model template for Gram-positive bacteria, version 7. Each reaction is followed by the functional roles that bring it into a model.

L-Alanine <=> D-Alanine (rxn00283; conditional)
  requires: Alanine racemase, biosynthetic (EC 5.1.1.1) OR Alanine racemase, catabolic (EC 5.1.1.1) OR Alanine racemase (EC 5.1.1.1) OR Aspartate racemase (EC 5.1.1.13)
2-Oxoglutarate + D-Alanine <=> Pyruvate + D-Glutamate (rxn00849; conditional)
  requires: D-alanine aminotransferase (EC 2.6.1.21)
ATP + D-Alanine + (D-Ala1->2Gro-1-P)n => ADP + Phosphate + H+ + D-Alanyl-alanyl-poly(glycerolphosphate) (rxn06669; conditional)

Name of this pathway: D-Alanine metabolism